MNXR133980: membrane alanyl aminopeptidase

Reaction: L-lysine (MNXM1364268) + L-phenylalanine (MNXM741664) = Lys-Phe (MNXM727768) + H2O (WATER)
Not balanced or not checked.
Compounds:
- L-lysine (MNXM1364268; chebi:32551), C6H15N2O2, charge 1, SMILES [NH3+]CCCC[C@H]([NH3+])C(=O)[O-]
- L-phenylalanine (MNXM741664; chebi:58095), C9H11NO2, charge 0, SMILES [NH3+][C@@H](CC1=CC=CC=C1)C(=O)[O-]
- Lys-Phe (MNXM727768; sabiorkM:24637), C15H24ClN3O3, charge 0, SMILES Cl.NCCCCC(N)C(O)=NC(CC1=CC=CC=C1)C(=O)O
- H2O (WATER; mnx:WATER), H2O, charge 0, SMILES [H]O[H]
EC numbers: 3.4.11.2 (membrane alanyl aminopeptidase)

The same reaction in each source database:
- SABIO-RK 9768: H2O + Lys-Phe = Phenylalanine + Lysine
